maleylacetate reductase
KEGG ortholog K00217
EC: 1.3.1.32

Reactions catalysed:
3-Oxoadipate + NAD+ <=> 2-Maleylacetate + NADH + H+ (R02988)
3-Oxoadipate + NADP+ <=> 2-Maleylacetate + NADPH + H+ (R02989)
2-Chloromaleylacetate + NADH <=> 2-Maleylacetate + NAD+ + Cl- (R05355)
2,5-Dichloro-4-oxohex-2-enedioate + 2 NADH + 2 H+ <=> 2-Chloro-3-oxoadipate + Hydrochloric acid + 2 NAD+ (R06848)
2-Bromomaleylacetate + NADH + H+ <=> 2-Maleylacetate + NAD+ + Bromide (R07781)
2,3,5-Trichloromaleylacetate + 2 NADH + 2 H+ <=> 2,4-Dichloro-3-oxoadipate + 2 NAD+ + Hydrochloric acid (R09137)
2,3,5-Trichloromaleylacetate + 2 NADPH + 2 H+ <=> 2,4-Dichloro-3-oxoadipate + 2 NADP+ + Hydrochloric acid (R09138)
2-Chloro-5-methylmaleylacetate + NADH + H+ <=> 5-Methylmaleylacetate + NAD+ + Hydrochloric acid (R09223)
5-Methylmaleylacetate + NADH + H+ <=> 2-Methyl-3-oxoadipate + NAD+ (R09224)

Pathways:
Chlorocyclohexane and chlorobenzene degradation (map00361)
Benzoate degradation (map00362)
Fluorobenzoate degradation (map00364)
Toluene degradation (map00623)
Metabolic pathways (map01100)
Microbial metabolism in diverse environments (map01120)
Degradation of aromatic compounds (map01220)

Functional classification:
Enzymes > 1. Oxidoreductases > 1.3  Acting on the CH-CH group of donors > 1.3.1  With NAD+ or NADP+ as acceptor > 1.3.1.32  maleylacetate reductase

Cross-references:
GO: 0018506

References:
Kasberg T et al. Cloning, characterization, and sequence analysis of the clcE gene encoding the maleylacetate reductase of Pseudomonas sp. strain B13. J Bacteriol 179:3801-3 (1997) PMID:9171435
